iCN900: Lysine degradation
Organism: Clostridioides difficile 630
6 reactions and 3 genes.

- L-Lysine => (3S)-3,6-Diaminohexanoate in the cytosol. Lysine 2,3-aminomutase (EC 5.4.3.2), encoded by kamA.
- (3S)-3,6-Diaminohexanoate => (3S,5S)-3,5-diaminohexanoate + H+ in the cytosol. DH36M, no gene assigned.
- (3S,5S)-3,5-diaminohexanoate + H2O + NAD+ => (S)-5-amino-3-oxohexanoate + NADH + Ammonium in the cytosol. DH35O, no gene assigned.
- (S)-5-amino-3-oxohexanoate + Acetyl-CoA + 3 H+ => L-3-aminobutyryl-CoA + Acetoacetate in the cytosol. A53C, no gene assigned.
- L-3-aminobutyryl-CoA + H+ => Crotonyl-CoA + Ammonium in the cytosol. AB3CL, no gene assigned.
- Acetoacetate + Butanoyl-CoA => Acetoacetyl-CoA + Butyrate (n-C4:0) in the cytosol. BUTCT2, encoded by scoA and scoB.

Genes: kamA, scoA, scoB